Acetyl-CoA biosynthesis in Pectobacterium carotovorum subsp. carotovorum (strain PC1)

Class: Metabolic intermediate biosynthesis

Sub-pathway: acetyl-CoA from acetate
Step 1 of 2: Acetate kinase, gene ackA (PC1_2780), UniProt C6DA54, EC 2.7.2.1
  acetate + ATP = acetyl phosphate + ADP [RHEA:11352]
  Cofactors: Mg(2+), Mn(2+)
  Location: Cytoplasm
  Function: Catalyzes the formation of acetyl phosphate from acetate and ATP. Can also catalyze the reverse reaction.
  Evidence for the pathway: by sequence model
